Ortholog: uroporphyrinogen III methyltransferase / synthase
KEGG ortholog K13542
Symbol: cobA-hemD
EC: 2.1.1.107, 4.2.1.75

## Reactions catalysed
- Hydroxymethylbilane <=> Uroporphyrinogen III + H2O (R03165)
- 2 S-Adenosyl-L-methionine + Uroporphyrinogen III <=> 2 S-Adenosyl-L-homocysteine + Precorrin 2 (R03194)

## Pathways
- Porphyrin metabolism (map00860)
- Metabolic pathways (map01100)
- Biosynthesis of secondary metabolites (map01110)
- Microbial metabolism in diverse environments (map01120)
- Biosynthesis of cofactors (map01240)

## Modules
- Heme biosynthesis, plants and bacteria, glutamate => heme (M00121)
- Siroheme biosynthesis, glutamyl-tRNA => siroheme (M00846)
- Cobalamin biosynthesis, anaerobic, uroporphyrinogen III => sirohydrochlorin => cobyrinate a,c-diamide (M00924)
- Cobalamin biosynthesis, aerobic, uroporphyrinogen III => precorrin 2 => cobyrinate a,c-diamide (M00925)
- Heme biosynthesis, bacteria, glutamyl-tRNA => coproporphyrin III => heme (M00926)

## Functional classification
- Enzymes > 2. Transferases > 2.1  Transferring one-carbon groups > 2.1.1  Methyltransferases > 2.1.1.107  uroporphyrinogen-III C-methyltransferase
- Enzymes > 4. Lyases > 4.2  Carbon-oxygen lyases > 4.2.1  Hydro-lyases > 4.2.1.75  uroporphyrinogen-III synthase

## Genes in model organisms
- Bacillus subtilis subsp. subtilis 168: nasF
- Mycobacterium tuberculosis H37Rv: hemD
- Synechocystis sp. PCC 6803: hemD

## Cross-references
- COG: COG0007 COG1587
- GO: 0004851 0004852

## References
- Lobo SA et al. Functional characterization of the early steps of tetrapyrrole biosynthesis and modification in Desulfovibrio vulgaris Hildenborough. Biochem J 420:317-25 (2009) doi:10.1042/BJ20090151
